# huntingtin-associated protein 1
KEGG ortholog K04647
Symbol: HAP1

Pathways
GABAergic synapse (map04727)
Amyotrophic lateral sclerosis (map05014)
Huntington disease (map05016)
Pathways of neurodegeneration - multiple diseases (map05022)

Functional classification
KEGG Orthology (KO) > Brite Hierarchies > Protein families: genetic information processing > Membrane trafficking
Membrane trafficking > Exocytosis > Calcium ion-dependent exocytosis > Others

Genes in model organisms
Homo sapiens (human): HAP1
Mus musculus (house mouse): Hap1
Rattus norvegicus (rat): Hap1

References
Li SH et al. A human HAP1 homologue. Cloning, expression, and interaction with huntingtin. J Biol Chem 273:19220-7 (1998) PMID:9668110
Wu LL and Zhou XF. Huntingtin associated protein 1 and its functions. Cell Adh Migr 3:71-6 (2009) doi:10.4161/cam.3.1.7511
